Visualization of KEGG pathways for apoptosis and P53 signaling in the pancreas of Pnlip T221M mice
Diverse Misfolding Mutant Digestive Enzymes Cause Chronic Pancreatitis Through Common Pathways. Steven J. Wilhelm, et al. Cell Mol Gastroenterol Hepatol. 2026;20(2). PMC12681743, F17

Visualization of KEGG pathways for apoptosis and P53 signaling in the pancreas of Pnlip T221M mice.Five Pnlip T221M homozygous male mice and 5 WT controls at 1 month were analyzed by total RNA-seq as described in the Methods.The differently expressed genes compared with WT controls in each pathway was analyzed to map the graph

Possible Homo sapiens genes, matched automatically to the figure's text: FADD, TRAF2, CASP12, GZMB, TRADD, TNF, AIP, CAD, ATM, BAD, CASP2, HTRA2, CCNF, CDK2, ATR, MYC, E2F1, BAX, BID, CASP9, CASP3, PERP, TSC2, COP1, MTOR, IGF1
Possible Mus musculus genes, matched automatically to the figure's text: Fadd, Traf2, Casp12, Ad, Gzmb, fa, Tradd, Tnf, Rip, Aip, Cad, Atm, Bad, Casp2, Htra2, am, Ccnf, Cdk2, Atr, Myc, E2f1, ras, Bax, Bid, Casp9, Casp3, Perp, Od, Tsc2, Cop1, Mtor
